Relations of Homo sapiens TNFSF4 in Comparative Toxicogenomics Database, through Pathway Commons
This database curates links between chemicals and genes. Its gene-to-gene pairs are inferred by rule, often only because both genes are linked to the same chemical, so the cited papers may not show a direct effect.

TNFSF4 changes the state of ITPR1 [PMID 19416722, 33408296].
TNFSF4 controls production of 1D-myo-inositol 1,4,5-trisphosphate [PMID 19416722]; diglyceride [PMID 19416722].
TNFSF4 has its expression controlled by IFNG; NOG [PMID 27188386]; TNF [PMID 30096344]; TSLP [PMID 20974985].
TNFSF4 is affected by (-)-demecolcine [PMID 23649840]; 2,3,7,8-tetrachlorodibenzodioxine [PMID 18684927, 20106945, 21632981, 32109520]; 2-palmitoylglycerol [PMID 37199045]; 3-isobutyl-1-methyl-7H-xanthine [PMID 16997883]; 8-Br-cAMP [PMID 16997883]; Bisphenol B [PMID 32387340]; CGP 52608 [PMID 28238834]; N-acetyl-L-cysteine [PMID 20974985]; O-methyleugenol [PMID 32234424]; Vincristine [PMID 23649840]; aflatoxin B1 [PMID 20106945, 21641981]; all-trans-retinoic acid [PMID 23724009]; amphotericin B [PMID 28534445]; benzo[a]pyrene [PMID 17690111, 20064835, 20106945, 21632981, 27901495, 32234424]; benzo[b]fluoranthene [PMID 17690111]; bisphenol A [PMID 27178563, 29275510]; butanal [PMID 26079696]; caffeine [PMID 18444173]; carbamazepine [PMID 25979313]; cobalt dichloride [PMID 19320972]; copper(II) sulfate [PMID 19549813]; cyclosporin A [PMID 25562108, 27989131]; dexamethasone [PMID 16997883]; disodium selenite [PMID 18175754]; dorsomorphin [PMID 27188386].
TNFSF4 is affected by ethyl methanesulfonate [PMID 23649840]; formaldehyde [PMID 23649840]; fragrance [PMID 24768652]; genistein [PMID 18444173]; gold molecular entity [PMID 30096344]; hydrogen peroxide [PMID 18951874]; leflunomide [PMID 28988120]; lipopolysaccharide [PMID 31059760]; methotrexate [PMID 17400583]; methyl methanesulfonate [PMID 23649840]; mevalonic acid [PMID 19589242]; nickel atom [PMID 24768652]; niclosamide [PMID 36318118]; perfluorooctanoic acid [PMID 36326898]; quercetin [PMID 21632981]; silver molecular entity [PMID 30096344]; simvastatin [PMID 19589242]; sodium arsenite [PMID 20886546, 29319823, 34032870]; thapsigargin [PMID 22378314]; tris(2-butoxyethyl) phosphate [PMID 29024780]; tunicamycin [PMID 22378314]; urethane [PMID 28818685]; valproic acid [PMID 17292431, 25979313, 26272509, 27188386].
TNFSF4 is in a complex with RORA.